O,O-diethylphosphorylcholine iodide
Homo sapiens, Comparative Toxicogenomics Database, MeSH C437127

O,O-diethylphosphorylcholine iodide results in decreased activity of protein:
- ASPA (PMID 17027983)
